Causal activity model. Organism: Mus musculus.

1. gamma-aminobutyric acid:sodium:chloride symporter activity, enabled by Slc6a1 [PMID 8420981]
   chloride + sodium(1+) + gamma-aminobutyric acid zwitterion => chloride + sodium(1+) + gamma-aminobutyric acid zwitterion
   occurs in: plasma membrane [PMID 12451126]
   part of: gamma-aminobutyric acid reuptake [PMID 12815026]
   is causally upstream of, positive effect (+) step 2 (Abat 4-aminobutyrate:2-oxoglutarate transaminase activity)

2. 4-aminobutyrate:2-oxoglutarate transaminase activity, enabled by Abat [PMID 36192601]
   2-oxoglutarate(2-) + gamma-aminobutyric acid zwitterion => L-glutamate(1-) + 4-oxobutanoate
   occurs in: mitochondrial matrix [PMID 34192534]
   part of: GABA shunt [PMID 36192601]

3. succinate-semialdehyde dehydrogenase (NAD+) activity, enabled by Aldh5a1 [PMID 11544478]
   water + NAD(1-) + 4-oxobutanoate => hydron + succinate(2-) + NADH(2-)
   occurs in: mitochondrial matrix [PMID 14651853]
   part of: GABA shunt [PMID 11544478]

Gene products: Abat, Aldh5a1, Slc6a1

Model: Gamma-aminobutyric acid catabolic process (Mouse)